An enzyme

## Reaction
- N-acyl-D-glucosamine = N-acyl-D-mannosamine

## Reactions in KEGG
- N-Acetyl-D-glucosamine <=> N-Acetyl-D-mannosamine (R01207)
- N-Acyl-D-glucosamine <=> N-Acyl-D-mannosamine (R02652)

## Substrates
- N-acyl-D-glucosamine

## Products
- N-acyl-D-mannosamine

## Pathways
- Amino sugar and nucleotide sugar metabolism (map00520)
- Metabolic pathways (map01100)

This enzyme is N-acylglucosamine 2-epimerase.
EC 5.1.3.8
Class: Isomerases > Racemases and epimerases > Acting on carbohydrates and derivatives
Systematic name: N-acyl-D-glucosamine 2-epimerase
Also called: acylglucosamine 2-epimerase; N-acetylglucosamine 2-epimerase

## Comment
- Requires catalytic amounts of ATP.

## Orthologs
- N-acylglucosamine 2-epimerase (RENBP, K01787): human RENBP

## History
- EC 5.1.3.8 created 1972

## References
- GHOSH S and ROSEMAN S. THE SIALIC ACIDS. V. N-ACYL-D-GLUCOSAMINE 2-EPIMERASE. J Biol Chem 240:1531-6 (1965) PMID:14285488
